Relations of Homo sapiens YBX1P1 in Comparative Toxicogenomics Database, through Pathway Commons

YBX1P1 is affected by methylparaben [PMID 31745603].